Curated chemical-gene interactions, Comparative Toxicogenomics Database
Organism: Xenopus laevis

Interactions in context:
- the compound inhibits the reaction [[6-fluorotestosterone co-treated with Norgestrel] binds to and results in increased activity of AR.L protein] (PMID 33049310)

Compound: Disulfiram (MeSH D004221)
